Organism: Listeria monocytogenes serovar 1/2a (strain ATCC BAA-679 / EGD-e)

Sub-pathway: L-isoleucine from 2-oxobutanoate
Step 2 of 4: Ketol-acid reductoisomerase (NADP(+)), gene ilvC (lmo1986), UniProt Q8Y5S0, EC 1.1.1.86
  (2R)-2,3-dihydroxy-3-methylbutanoate + NADP(+) = (2S)-2-acetolactate + NADPH + H(+) [RHEA:22068]
  (2R,3R)-2,3-dihydroxy-3-methylpentanoate + NADP(+) = (S)-2-ethyl-2-hydroxy-3-oxobutanoate + NADPH + H(+) [RHEA:13493]
  Cofactors: Mg(2+)
  Evidence for the pathway: by sequence model
Step 3 of 4: Dihydroxy-acid dehydratase, gene ilvD (lmo1983), UniProt Q8Y5S2, EC 4.2.1.9
  (2R)-2,3-dihydroxy-3-methylbutanoate => 3-methyl-2-oxobutanoate + H2O [RHEA:24809]
  (2R,3R)-2,3-dihydroxy-3-methylpentanoate => (S)-3-methyl-2-oxopentanoate + H2O [RHEA:27694]
  Cofactors: [2Fe-2S] cluster, Mg(2+)
  Evidence for the pathway: by sequence model

Pathway: L-isoleucine biosynthesis (amino-acid biosynthesis) in Listeria monocytogenes serovar 1/2a (strain ATCC BAA-679 / EGD-e).
